RHEA:46572: hex-5-enoyl-[acyl-carrier protein] acetylenase

Enzyme classification: EC 1.14.19.40, hex-5-enoyl-[acyl-carrier protein] acetylenase
Equation: hexanoyl-[ACP] + 2 reduced [2Fe-2S]-[ferredoxin] + O2 + 2 H(+) = 5-hexenoyl-[ACP] + 2 oxidized [2Fe-2S]-[ferredoxin] + 2 H2O
Participants:
- hexanoyl-[ACP]: GENERIC:9632; reactive part O-(S-hexanoylpantetheine-4'-phosphoryl)-L-serine residue (CHEBI:78459)
- O2 [dioxygen]: CHEBI:15379; formula O2, charge 0; SMILES O=O
- 2 x reduced [2Fe-2S]-[ferredoxin]: GENERIC:10001; reactive part [2Fe-2S](1+) (CHEBI:33738)
- 2 x H(+) [hydron]: CHEBI:15378; formula H, charge 1; SMILES [H+]
- 5-hexenoyl-[ACP]: GENERIC:11591; reactive part O-[S-5-hexenoylpantetheine-4'-phosphoryl]serine residue (CHEBI:86298)
- 2 x oxidized [2Fe-2S]-[ferredoxin]: GENERIC:10000; reactive part [2Fe-2S](2+) (CHEBI:33737)
- 2 x H2O [water]: CHEBI:15377; formula H2O, charge 0; SMILES O
Reaction SMILES (left to right): *N[C@@H](COP(=O)([O-])OCC(C)(C)[C@@H](O)C(=O)NCCC(=O)NCCSC(=O)CCCCC)C(*)=O.S1[Fe]S[Fe+]1.S1[Fe]S[Fe+]1.O=O.[H+].[H+]>>*N[C@@H](COP(=O)([O-])OCC(C)(C)[C@@H](O)C(=O)NCCC(=O)NCCSC(=O)CCCC=C)C(*)=O.S1[Fe+]S[Fe+]1.S1[Fe+]S[Fe+]1.[H]O[H].[H]O[H]
Status: approved, chemically balanced.
Cross-references: MetaCyc RXN-16467

Enzymes curated in Swiss-Prot (1 proteins, 1 organisms):
- Moorena producens (strain JHB): jamB, Hex-5-enoyl-[acyl-carrier protein] acetylenase (Q6E7K8; physiological direction left-to-right; experimental; PMID:25531891)

Literature: PMID:25531891
